One subsystem of iJN746, a genome-scale metabolic model of Pseudomonas putida KT2440: 18 reactions and 22 genes.

- ATP + CO2 + Ammonium <-> ADP + Carbamoyl phosphate + 2 H+ in the cytosol. Carbamate kinase (EC 2.7.2.2), encoded by arcC [PP_0999].
- D-Glutamate <-> L-Glutamate in the cytosol. Glutamate racemase (EC 5.1.1.3), encoded by murI [PP_0736].
- 2-Oxoglutarate + L-Aspartate <-> L-Glutamate + Oxaloacetate in the cytosol. Aspartate transaminase (EC 2.6.1.1), encoded by aspC [PP_3721].
- 4-Aminobutanoate + 2-Oxoglutarate <-> L-Glutamate + Succinic semialdehyde in the cytosol. 4-aminobutyrate transaminase (EC 2.6.1.19), encoded by PP_4108 or gabT [PP_0214].
- ATP + L-Glutamate + Ammonium -> ADP + L-Glutamine + H+ + Phosphate in the cytosol. Glutamine synthetase (EC 6.3.1.2), encoded by glnA [PP_5046].
- D-Fructose 6-phosphate + L-Glutamine -> D-Glucosamine 6-phosphate + L-Glutamate in the cytosol. Glutamine-fructose-6-phosphate transaminase (EC 2.6.1.16), encoded by glmS [PP_5409].
- ATP + L-Cysteine + L-Glutamate -> ADP + Gamma-L-Glutamyl-L-cysteine + H+ + Phosphate in the cytosol. Gamma-glutamylcysteine synthetase (EC 6.3.2.2), encoded by gshA [PP_0243].
- ATP + Gamma-L-Glutamyl-L-cysteine + Glycine -> ADP + Reduced glutathione + H+ + Phosphate in the cytosol. Glutathione synthetase (EC 6.3.2.3), encoded by gshB [PP_4993].
- L-Glutamate + H+ -> 4-Aminobutanoate + CO2 in the cytosol. Glutamate Decarboxylase (EC 4.1.1.15), encoded by speA [PP_0567].
- L-Glutamate + H2O + NADP+ <-> 2-Oxoglutarate + H+ + NADPH + Ammonium in the cytosol. Glutamate dehydrogenase (NADP) (EC 1.4.1.13, 1.4.1.3, 1.4.1.4), encoded by gdhA [PP_0675].
- 2-Oxoglutarate + L-Glutamine + H+ + NADPH -> 2 L-Glutamate + NADP+ in the cytosol. Glutamate synthase (NADPH) (EC 1.4.1.13), encoded by gltD [PP_5075] and gltB [PP_5076].
- ATP + L-Glutamate + TRNA (Glu) -> AMP + L-Glutamyl-tRNA(Glu) + Diphosphate in the cytosol. Glutamyl-tRNA synthetase (EC 6.1.1.17, 6.1.1.24), encoded by gltX [PP_1977].
- ATP + L-Glutamine + L-Glutamyl-tRNA(Gln) + H2O -> ADP + L-Glutaminyl-tRNA(Gln) + L-Glutamate + H+ + Phosphate in the cytosol. Glutamyl-tRNA(Gln) amidotransferase (EC 6.3.5.7), encoded by gatC [PP_0932] and gatB [PP_0930] and gatA [PP_0931].
- ATP + L-Glutamine + TRNA(Gln) -> AMP + L-Glutaminyl-tRNA(Gln) + Diphosphate in the cytosol. Glutaminyl-tRNA synthetase (EC 6.1.1.18), encoded by glnS [PP_2904].
- L-Glutamine + H2O -> L-Glutamate + Ammonium in the cytosol. Glutaminase (EC 6.3.5.2, 4.3.3.6, 6.3.5.5, 1.4.7.1, 6.3.5.4, 3.5.1.2, 6.3.4.2, 1.4.1.13, 3.5.1.38), encoded by ansA [PP_2453].
- H2O + NADP+ + Succinic semialdehyde <-> 2 H+ + NADPH + Succinate in the cytosol. Succinate-semialdehyde dehydrogenase (NADP) (EC 1.2.1.79, 1.2.1.16), encoded by gabD [PP_0213].
- Oxidized glutathione + H+ + NADPH -> 2 Reduced glutathione + NADP+ in the cytosol. Glutathione oxidoreductase (EC 1.8.1.7), encoded by gor [PP_3819].
- ATP + D-Glutamate + UDP-N-acetylmuramoyl-L-alanine -> ADP + H+ + Phosphate + UDP-N-acetylmuramoyl-L-alanyl-D-glutamate in the cytosol. UDP-N-acetylmuramoyl-L-alanyl-D-glutamate synthetase (EC 6.3.2.9), encoded by murD [PP_1335].

Genes: aspC, PP_4108, gabT, arcC, glmS, glnA, gatC, gatB, gatA, glnS, gshA, speA, gdhA, ansA, murI, gltD, gltB, gltX, gor, gshB, murD, gabD

Subsystem: Glutamate Metabolism